MNXR155458: D3ONE transport via diffusion extracellular to periplasm

Reaction: 3 Decanone [side 1] = 3 Decanone [side 2]
Mass and charge balanced. Transport between compartments.
Compounds:
- 3 Decanone (MNXM1092756; biggM:d3one)

The same reaction in each source database:
- BiGG D3ONEtex (D3ONE transport via diffusion extracellular to periplasm): 3 Decanone [periplasm] = 3 Decanone [extracellular]
- BiGG D3ONEtpp (D3ONE transport via diffusion periplasm): 3 Decanone [cytosol] = 3 Decanone [periplasm]
- BiGG EX_d3one_e (3 Decanone exchange): 3 Decanone [model boundary] = 3 Decanone [extracellular]
